Actn1 (MGI:MGI:2137706)
GO-CAM causal activity model. Organism: Mus musculus.

Annotated activities:
- Actn1 has actin filament binding [PMID 15465019]
- Actn1 has double-stranded RNA binding [PMID 21266579]
- Actn1 has protein binding; input Alms1 [PMID 22693585]
Other statements:
- Actn1 (located in Z disc (part of cardiac muscle cell)) [PMID 20215401]
- Actn1 (located in Z disc) [PMID 20368620]
- Actn1 (located in fascia adherens) [PMID 11732910]
- Actn1 (located in sarcomere) [PMID 24364879]